tRNA pseudouridine synthase D (truD, b2745, UniProt Q57261); also called tRNA pseudouridylate synthase D, tRNA-uridine isomerase D

Organism: Escherichia coli K-12 MG1655
EC: 5.4.99.27
Location: Cytoplasmic
General function: Involved in protein binding
Specific function: Responsible for synthesis of pseudouridine from uracil- 13 in transfer RNAs

Gene Ontology:
Function: binding; catalytic activity; intramolecular transferase activity; isomerase activity; nucleic acid binding; pseudouridine synthase activity; RNA binding
Process: cellular macromolecule metabolic process; macromolecule metabolic process; metabolic process; pseudouridine synthesis; RNA metabolic process; RNA modification

References:
PMID 9278503, PMID 15039583, PMID 15135053, PMID 10493123, PMID 16738553, PMID 15208439, PMID 14999002, PMID 12756329, PMID 7928962